Type: microRNA
Organism: Homo sapiens

Targets:
[this microRNA] represses the expression of FZD7 by post transcriptional regulation. PMID 26780940

Regulator: hsa-miR-27b-5p
Identifier: URS0000330617_9606